Fumarate hydratase, mitochondrial (gene FH, UniProt P07954, HMDBP00861, locus 1q42.1); also called Fumarase

Organism: Homo sapiens
Type: enzyme
EC: 4.2.1.2
Location: Isoform Cytoplasmic:Cytoplasm
General function: Involved in fumarate hydratase activity
Specific function: Also acts as a tumor suppressor.
Domains: Lyase_1 (PF00206), FumaraseC_C (PF10415)

Reactions:
reaction R01082 (experimental data)

Pathways:
2-ketoglutarate dehydrogenase complex deficiency (SMP00549); Citrate cycle (TCA cycle) (map00020); Citric Acid Cycle (SMP00057); Congenital lactic acidosis (SMP00546); Fumarase deficiency (SMP00547); Glutaminolysis and Cancer (SMP02298); Mitochondrial complex II deficiency (SMP00548); Pyruvate dehydrogenase deficiency (E2) (SMP00551); Pyruvate dehydrogenase deficiency (E3) (SMP00550); Renal cell carcinoma (map05211); The oncogenic action of 2-hydroxyglutarate (SMP02291); The oncogenic action of D-2-hydroxyglutarate in  Hydroxygluaricaciduria (SMP02359); The Oncogenic Action of Fumarate (SMP02295); The oncogenic action of L-2-hydroxyglutarate in  Hydroxygluaricaciduria (SMP02358); The Oncogenic Action of Succinate (SMP02292); tricarboxylic acid cycle; Warburg Effect (SMP00654)

Associated metabolites:
Fumaric acid; Malic acid; Water

Gene Ontology:
Biological process: tricarboxylic acid cycle; fumarate metabolic process; homeostasis of number of cells within a tissue; malate metabolic process
Cellular component: mitochondrial matrix; tricarboxylic acid cycle enzyme complex
Component: macromolecular complex; protein complex; tricarboxylic acid cycle enzyme complex
Function: catalytic activity; lyase activity; carbon-oxygen lyase activity; hydro-lyase activity; fumarate hydratase activity
Molecular function: fumarate hydratase activity
Process: metabolic process; cellular metabolic process; organic acid metabolic process; oxoacid metabolic process; carboxylic acid metabolic process; cofactor metabolic process; coenzyme metabolic process; acetyl-coa metabolic process; acetyl-coa catabolic process; tricarboxylic acid cycle; dicarboxylic acid metabolic process; fumarate metabolic process

References:
PMID 15489334, PMID 19608861, PMID 18083107, PMID 3828494, PMID 9635293, PMID 11865300